Caption: NAMPT/Nicotinamide adenine dinucleotide metabolism. Four major synthesis precursors (Exogenous NA, exogenous NAM, NR, and Tryptophan, dark gray) are divided between two major pathways: de novo pathway (light green), and salvage pathway (light purple).
Paper: NAMPT as a Dedifferentiation-Inducer Gene: NAD+ as Core Axis for Glioma Cancer Stem-Like Cells Maintenance. Antonio Lucena-Cacace, et al. Front Oncol. 2019;9:292. PMC6507617, F2
Pathway figure: NAMPT/Nicotinamide adenine dinucleotide metabolism
